# Cinnamyl alcohol dehydrogenase

Organism: Arabidopsis thaliana
Cofactors: Zinc (II) ion, Zinc (II) ion

## Subunits
Cinnamyl alcohol dehydrogenase 4 (CAD4, UniProt P48523), EC 1.1.1.195. Involved in lignin biosynthesis in the floral stem. Catalyzes the final step specific for the production of lignin monomers. Catalyzes the NADPH-dependent reduction of coniferaldehyde, 5-hydroxyconiferaldehyde, sinapaldehyde, 4-coumaraldehyde and caffeyl aldehyde to their respective alcohols.
Cinnamyl alcohol dehydrogenase 5 (CAD5, UniProt O49482), EC 1.1.1.195. Involved in lignin biosynthesis in the floral stem. Catalyzes the final step specific for the production of lignin monomers. Catalyzes the NADPH-dependent reduction of coniferaldehyde, 5-hydroxyconiferaldehyde, sinapaldehyde, 4-coumaraldehyde and caffeyl aldehyde to their respective alcohols.

## Reactions catalysed
p-Coumaraldehyde + NADPH + Hydrogen Ion => 4-Coumaryl alcohol + NADP
Caffeic aldehyde + NADPH + Hydrogen Ion => Caffeyl alcohol + NADP
Coniferyl alcohol + NADP <= Coniferyl aldehyde + NADPH + Hydrogen Ion
5-Hydroxyconiferaldehyde + NADPH + Hydrogen Ion => 5-Hydroxyconiferyl alcohol + NADP
Sinapyl alcohol + NADP <= Sinapoyl aldehyde + NADPH + Hydrogen Ion